Pathway figure: Crosstalk between autophagy and apoptosis
Paper: Autophagy Takes Center Stage as a Possible Cancer Hallmark. Jose G. Alvarez-Meythaler, et al. Front Oncol. 2020;10:586069. PMC7643020, Figure 3
Text mining of the figure suggests these Homo sapiens genes: TRADD, ATG3, DIABLO, HTRA2, ATG5

Caption: Mechanism of crosstalk between autophagy and apoptosis. (A) Under normal cellular conditions, Beclin-1 binds to Bcl-2, keeping autophagy and apoptosis inactivated. (B) However, if the cell experiences low-level stress conditions (e.g., nutrient deprivation), JNK1 phosphorylates Bcl-2, disturbing Bcl-2/Beclin-1 union. As a result, isolated Beclin-1 activates the autophagic pathway. (C) However, if the stressful stimulus crosses a threshold of time, JNK1 promotes Bcl-2 hyperphosphorylation, inducing its dissociation with Bax and the subsequent activation of the intrinsic apoptotic pathway. In addition, c-FLIP, a suppressor of extrinsic apoptosis, also inhibits autophagy through interaction with ATG3, reducing LC3 lipidation. Moreover, caspase activation mediates autophagy-related proteins, such as Beclin-1 and ATG5. Additionally, the C-terminal fragment generated by caspase-mediated cleavage of Beclin-1 translocates to the mitochondrial membrane and stimulates intrinsic apoptosis. Furthermore, ATG5, after cleavage by calpains, suppresses autophagy activity and induces apoptosis.
